Curated chemical-gene interactions, Comparative Toxicogenomics Database
Organism: Anopheles funestus

Interactions in context:
- GSTE2 protein affects the susceptibility to the compound (PMID 24565444)

Compound: Permethrin (MeSH D026023)
